Pathway figure: O-linked N-acetylglucosamine (O-GlcNAc) is a nutrient sensor and underlies glucose toxicity
Paper: Cross Talk Between O-GlcNAcylation and Phosphorylation: Roles in Signaling, Transcription, and Chronic Disease. Gerald W. Hart, et al. Annu Rev Biochem. ;80:825-858. PMC3294376, F4
Possible Homo sapiens genes, matched automatically to the figure's text: OGA, OGT, PDK1, INS, IRS1, CRTC2, SP1, PLCB1
Possible Mus musculus genes, matched automatically to the figure's text: Oga, Ogt, Pdk1, Irs1, Crtc2, Sp1, Plcb1, Acc

Caption: O-linked N-acetylglucosamine (O-GlcNAc) is a nutrient sensor and underlies glucose toxicity. Chronic elevation in cellular nutrients (e.g., glucose) increases the glucose shunt into the hexosamine biosynthetic pathway, which elevates the availability of the metabolite substrate UDP-GlcNAc for O-GlcNAc transferase (OGT). Increased flux through this pathway is associated with altered O-GlcNAcylation of key proteins for cellular homeostasis and survival (IRS1, PI3K, Akt, and eNOS), resulting in alterations in multiple cellular pathways. Increased levels of O-GlcNAcylation, particularly on the effectors of the insulin/phosphoinositide signaling pathway, disrupt regulation of their activity by OGT, which results in key pathogenic contributions to glucose toxicity and insulin resistance, the two major hallmarks of diabetes mellitus. Note that proteins are shown as light red squares, and the cellular metabolites are light purple squares. OGT is shown as a green circle and O-GlcNAcase (OGA) as a blue circle. Arrows denote activation, whereas blunt ends denote inhibition.
